il12 and stat4 dependent signaling pathway in th1 development
Signed pathway graph from BioCarta. Organism: Homo sapiens.
Genes (11): CCR5, ETV5, IFNG, IL18R1, JAK2, JUN, MAP2K6, MAPK14, MAPK8, STAT4, TYK2

- IL-12/IL-12R/TYK2/JAK2 is a complex of IL-12, IL-12R/TYK2/JAK2
- IL-12/IL-12R/TYK2/JAK2 activates or gives rise to (+) STAT4
- MAP2K6 activates or gives rise to (+) MAPK14
- MAPK14 activates or gives rise to (+) STAT4
- STAT4 activates or gives rise to (+) STAT4
- STAT4 activates transcription of (+) ETV5
- ETV5 activates or gives rise to (+) ETV5
- MAPK8 activates or gives rise to (+) JUN
- JUN activates or gives rise to (+) JUN
- ERM/c-JUN is a complex of ETV5, JUN
- ERM/c-JUN activates transcription of (+) IFNG; CCR5; IL18R1
- IL18R1 activates or gives rise to (+) IL18R1
- IL18R1 promotes (+) T-helper 1 type immune response (process)